hypusine biosynthesis

Organism: Arabidopsis thaliana
Source: AraCyc PMN 17

Reaction steps:
1. spermidine + NAD+ => (E)-(4-aminobutylidene)(3-aminopropyl)amine + NADH + H+ (RXN-13414)
   no enzyme is linked to this step in the database
2. (E)-(4-aminobutylidene)(3-aminopropyl)amine + a [deoxyhypusine synthase]-L-lysine => a [deoxyhypusine synthase]-N-(4-aminobutylidene)-lysine + propane-1,3-diamine (RXN-13415)
   no enzyme is linked to this step in the database
3. a [deoxyhypusine synthase]-N-(4-aminobutylidene)-lysine + an [eIF5A-precursor]-lysine => an [eIF5A-precursor]-N-(4-aminobutylidene)-lysine + a [deoxyhypusine synthase]-L-lysine + H+ (RXN-13416)
   no enzyme is linked to this step in the database
4. an [eIF5A-precursor]-N-(4-aminobutylidene)-lysine + NADH + H+ => an [eIF5A-precursor]-deoxyhypusine + NAD+ (RXN-13417)
   no enzyme is linked to this step in the database
5. an [eIF5A-precursor]-deoxyhypusine + dioxygen + a reduced electron acceptor => an [eIF5A]-hypusine + H2O + an oxidized electron acceptor (EC 1.14.99.29; DEOXYHYPUSINE-MONOOXYGENASE-RXN)
   enzyme: deoxyhypusine monooxygenase, encoded by AT3G58180, AT3G62530, AT3G43260

Genes (4): AT3G58180, AT3G62530, AT3G43260, DHS

Identifier: PWY-5905
Pathway class: Modification of Amino Acid Within Proteins
References: PMID 16452303, 14682621, 11278418, 10542236, 15951486, 17476569

Summary:
Supporting evidence for this pathway in Arabidopsis thaliana col: This pathway is on the list of Common Viridiplantae Pathways (CVP) generated for the COMET project, which includes pathways that are thought to be present in all or most Viridiplantae species including algae. All UPP pathways are automatically imported into databases regardless of Pathologic predictions. Summary from MetaCyc: The eukaryotic translation initiation factor 5A (eIF-5A), which is present in all eukaryotic cells, must be activated by post translational modification before it can participate in the initiation of protein synthesis. The modification involves the addition of a n-butylamine residue (derived from spermidine) to a highly conserved lysine in the eIF-5A protein [PMID 11278418]. This results in the formation of an unusual amino acid called hypusine. The biosynthesis of hypusine occurs exclusively within the eIF-5A precursor, and is catalyzed by two enzymatic steps, deoxyhypusine synthase (DHS) and deoxyhypusine hydroxylase (DOHH) [PMID 10542236]. The biosynthesis of hypusine is found in all eukaryotes and the DHS and DOHH enzymes are highly conserved, indicating that the fundamental cellular function of elF5A is maintained from plants to mammals. DHS enzymes have been isolated and characterized from several animals and plants. The second enzyme (DOHH) has been charaterized from mammals, and homologs were identified in the Arabidopsis and Oryza genomes. In tomato there is an increase in the abundance of DHS mRNA as well as elf5A mRNA in senescing flowers and fruits and in environmentally stressed leaves, suggesting that this enzyme plays a role in programmed cell death [PMID 11278418]. The antisense suppression of deoxyhypusine synthase in tomato dealys fruit softening and alters growth and development [PMID 15951486]. The strict substrate specificity for hypusine modification provides possible drug targeting of these enzymes, particularly in aberrant cell proliferation [PMID 17476569].
